Pathway figure: Actin dynamics and cofilin-actin rods in Alzheimer disease
Paper: Actin dynamics and cofilin-actin rods in Alzheimer disease. James R. Bamburg, et al. Cytoskeleton (Hoboken). ;73(9):477-497. PMC5345344, F7

Caption: We hypothesize that the formation of intermolecular disulfide bonds in cofilin (leading to rod formation) in response to ROS production is competitive with cofilin's intramolecular oxidation, which targets it to mitochondria to trigger apoptosis. Rods are reversible if REDOX pathways can reduce the ROS levels and thus rods may form and disappear many times. We hypothesize that eventually a large surge in ROS may trigger cofilin-induced apoptosis occurring later in AD progression.
